Organism: Thermus thermophilus (strain ATCC BAA-163 / DSM 7039 / HB27)

Member: Flavin-dependent thymidylate synthase, gene thyX (TT_C0731), UniProt Q72JN9, EC 2.1.1.148
  dUMP + (6R)-5,10-methylene-5,6,7,8-tetrahydrofolate + NADPH + H(+) = dTMP + (6S)-5,6,7,8-tetrahydrofolate + NADP(+) [RHEA:29043]
  Cofactors: FAD
  Evidence for the pathway: by sequence model

Pathway: dTTP biosynthesis (pyrimidine metabolism) in Thermus thermophilus (strain ATCC BAA-163 / DSM 7039 / HB27).
